Mechanistic role of CNPY2 in P53 activation during cellular stress response
Multifaceted role of CNPY2 beyond ER stress: Disease implications and therapeutic potential. Shima Ebadollahibaruq, et al. Cell Stress. 2026 Mar 06;10(NA). PMC13093825, F5

During cellular stress, ribosomal proteins (RPL5, RPL11), along with 5S ribosomal RNA (rRNA), are released into nucleoplasm. These components inhibit the activity of MDM2 ubiquitin ligase, resulting in the stabilization and accumulation of P53. Concurrently, in the cytoplasm, ribosome-free RPL26 binds to 5’ untranslated region (UTR) of p53 mRNA, inducing its translation. CNPY2 has a prominent role in the cellular stress response and tumor-suppressive function. It suppresses MDM2 activity through disrupting ribosome biogenesis and promotes the assembly of the RPL5-RPL11-5S rRNA complex. P53 in stabilize position upregulates its downstream genes that orchestrate vital cellular pathways including apoptosis, cycle arrest, and senescence. The figure was created with BioRender.com (https://www.biorender.com/)

Automatic matches of the figure's words to Homo sapiens gene names (unchecked): RPL11, CNPY2, MDM2, RPL5, RPS7, RPL26
